Data on one enzyme class from the literature (BRENDA)
Natural substrates and products in Glycine max: neryl diphosphate + H2O -> nerol + diphosphate [Zong 2019]
Application in Glycine max: synthesis (biosynthesis of nerol from glucose in the metabolic engineered Escherichia coli. The truncated neryl diphosphate synthase and nerol synthase are co expressed in Escherichia coli, the engineered strain LZ001 accumulates 0.053 mg/l of nerol. Then the heterologous mevalonate pathway is constructed in the engineered strain. Finally, the overexpression of acetyl-CoA acetyltransferase from Saccharomaces cerevisiae (ERG10) increases the yield to 1.564 mg/l in recombinant strain LZ005) [Zong 2019]

Enzyme: EC 3.1.7.13: neryl diphosphate diphosphatase.
MetaCyc pathways: nerol biosynthesis
Protein in Glycine max: NES (R4HEK6) [Zong 2019]
Names used in Glycine max: nerol synthase [Zong 2019]; NES [Zong 2019]

References:
[Zong 2019] Zong, Z.; Hua, Q.; Tong, X.; Li, D.; Wang, C.; Guo, D.; Liu, Z. Biosynthesis of nerol from glucose in the metabolic engineered Escherichia coli (2019), Biores. Technol., 287, 121410 .